hdac9a (ZFIN:ZDB-GENE-070622-1)
Organism: Danio rerio
Type: Gene Ontology causal activity model

Annotated activities:
- hdac9a acts causally upstream of or within hematopoietic progenitor cell differentiation [mutant phenotype: PMID 24240475]